2-Demethylmenaquinol 8 (cpd15353) in ModelSEED biochemistry

formula C50H72O2, charge 0, mass 704.0; SMILES CC(C)=CCC/C(C)=C/CC/C(C)=C/CC/C(C)=C/CC/C(C)=C/CC/C(C)=C/CC/C(C)=C/CC/C(C)=C/Cc1cc(O)c2ccccc2c1O; InChIKey FGYPGICSXJEKCG-AENDIINCSA-N

Synonyms: 2-[(2E,6E,10E,14E,18E,22E,26E)-3,7,11,15,19,23,27,31-octamethyldotriaconta-2,6,10,14,18,22,26,30-octaen-1-yl]naphthalene-1,4-diol; 2-demethylmenaquinol-8; DMKH2-8; demethylmenaquinol-8

MetaCyc CPD-12115, CPD0-2129; ChEBI 61873; BiGG 2dmmql8

Formed in:
- H+ + 1-4-Dihydroxy-2-naphthoate + Farnesylfarnesylgeraniol => CO2 + PPi + 2-Demethylmenaquinol 8 (rxn08333, EC 2.5.1.74)
- Glycerol-3-phosphate + 2-Demethylmenaquinone 8 <=> Glycerone-phosphate + 2-Demethylmenaquinol 8 (rxn08558, EC 1.1.5.3, 1.1.99.5)
- Glycolate + 2-Demethylmenaquinone 8 <=> Glyoxalate + 2-Demethylmenaquinol 8 (rxn08657)
- 2 H+ [inside] + H2 [inside] + 2-Demethylmenaquinone 8 [inside] => 2 H+ [outside] + 2-Demethylmenaquinol 8 [inside] (rxn08736, EC 1.18.99.1)
- NADH [inside] + 4 H+ [inside] + 2-Demethylmenaquinone 8 [inside] <=> NAD [inside] + 3 H+ [outside] + 2-Demethylmenaquinol 8 [inside] (rxn08974, EC 1.6.5.3)
- NADH + H+ + 2-Demethylmenaquinone 8 <=> NAD + 2-Demethylmenaquinol 8 (rxn08976, EC 1.6.5.2, 1.6.5.3)
- NADPH + H+ + 2-Demethylmenaquinone 8 <=> NADP + 2-Demethylmenaquinol 8 (rxn08979, EC 1.6.5.2, 1.6.99.6)
- NADH [inside] + 3.8 H+ [inside] + 2-Demethylmenaquinone 8 [inside] <=> NAD [inside] + 2.8 H+ [outside] + 2-Demethylmenaquinol 8 [inside] (rxn10124, EC 1.6.5.3)
- H+ + Farnesylfarnesylgeraniol + 1,4-Dihydroxy-6-naphthoate => CO2 + PPi + 2-Demethylmenaquinol 8 (rxn20985, EC 2.5.1.-)
- Quinate + 2-Demethylmenaquinone 8 <=> 5-Dehydroquinate + 2-Demethylmenaquinol 8 (rxn35594, EC 1.1.5.8)
- H+ + Reduced nicotinamide riboside + 2-Demethylmenaquinone 8 <=> N-Ribosylnicotinamide + 2-Demethylmenaquinol 8 (rxn35610, EC 1.10.99.2)
- H2O + Phenylacetyl-CoA + 2 2-Demethylmenaquinone 8 <=> Phenylglyoxylyl-CoA + 2 2-Demethylmenaquinol 8 (rxn35637, EC 1.17.5.1)
- 2 H2S2O3 + 2-Demethylmenaquinone 8 <=> Tetrathionate + 2-Demethylmenaquinol 8 (rxn35653, EC 1.8.5.2)
- H2O + D-Alanine + 2-Demethylmenaquinone 8 <=> NH3 + Pyruvate + 2-Demethylmenaquinol 8 (rxn36672, EC 1.4.5.-)
- S-Dihydroorotate + 2-Demethylmenaquinone 8 <=> Orotate + 2-Demethylmenaquinol 8 (rxn36697, EC 1.3.5.2)
- D-Lactate + 2-Demethylmenaquinone 8 <=> Pyruvate + 2-Demethylmenaquinol 8 (rxn36706, EC 1.1.-.-)
- L-Malate + 2-Demethylmenaquinone 8 <=> Oxaloacetate + 2-Demethylmenaquinol 8 (rxn36759, EC 1.1.5.4)
- Formate + H+ + 2-Demethylmenaquinone 8 => CO2 + 2-Demethylmenaquinol 8 (rxn37049, EC 1.1.5.6)
- 9,9'-Di-cis-zeta-carotene + 2-Demethylmenaquinone 8 <=> 2-Demethylmenaquinol 8 + 7,9,9'-tricis-Neurosporene (rxn37054)
- 2-Demethylmenaquinone 8 + 7,9,9'-tricis-Neurosporene <=> 7,9,7',9'-Tetra-cis-lycopene + 2-Demethylmenaquinol 8 (rxn37059)
- 9,9'-Di-cis-zeta-carotene + 2 2-Demethylmenaquinone 8 <=> 7,9,7',9'-Tetra-cis-lycopene + 2 2-Demethylmenaquinol 8 (rxn37129, EC 1.3.5.6)
- Shikimate + 2-Demethylmenaquinone 8 <=> 3-Dehydroshikimate + 2-Demethylmenaquinol 8 (rxn37549, EC 1.1.5.8)
- H+ + 6-carboxy-2-demethylmenaquinol-8 => CO2 + 2-Demethylmenaquinol 8 (rxn60178)
Consumed in:
- S-Adenosyl-L-methionine + 2-Demethylmenaquinol 8 <=> S-Adenosyl-homocysteine + H+ + Menaquinol 8 (rxn08130, EC 2.1.1.163)
- DMSO + 2-Demethylmenaquinol 8 => H2O + Methyl sulfide + 2-Demethylmenaquinone 8 (rxn08356)
- DMSO [inside] + 2-Demethylmenaquinol 8 [outside] => H2O [inside] + Methyl sulfide [inside] + 2-Demethylmenaquinone 8 [outside] (rxn08357)
- Fumarate + 2-Demethylmenaquinol 8 <=> Succinate + 2-Demethylmenaquinone 8 (rxn08528, EC 1.3.99.1)
- H+ + (CH3)3NO + 2-Demethylmenaquinol 8 => H2O + (CH3)3N + 2-Demethylmenaquinone 8 (rxn09315)
- H+ [inside] + (CH3)3NO [inside] + 2-Demethylmenaquinol 8 [outside] => H2O [inside] + (CH3)3N [inside] + 2-Demethylmenaquinone 8 [outside] (rxn09316)
- 2-Demethylmenaquinol 8 + Acceptor <=> 2-Demethylmenaquinone 8 + Donor-H2 (rxn21451)
- H2S2O3 [inside] + 2-Demethylmenaquinol 8 [outside] <=> H+ [inside] + Sulfite [inside] + H2S [inside] + 2-Demethylmenaquinone 8 [outside] (rxn30530)
- H+ + Nitrate + 2-Demethylmenaquinol 8 => H2O + Nitrite + 2-Demethylmenaquinone 8 (rxn37045, EC 1.7.5.1)
- O2 + Methane + 2-Demethylmenaquinol 8 => H2O + Methanol + 2-Demethylmenaquinone 8 (rxn37115, EC 1.14.18.3)